# Dehydrodolichyl diphosphate synthase (gene DHDDS, UniProt Q5T0A3, HMDBP09226, locus 1p36.11)

Organism: Homo sapiens
Type: enzyme
General function: Involved in transferase activity, transferring alkyl or aryl (other than methyl) groups
Domains: Prenyltransf (PF01255)

## Reactions
reaction R05556 (experimental data)

## Associated metabolites
Undecaprenyl diphosphate

## Gene Ontology
Function: transferase activity, transferring alkyl or aryl (other than methyl) groups; transferase activity; catalytic activity